MNXR134265: reaction in the MetaNetX namespace

Reaction: H(+) (MNXM1) + cholesterol (MNXM726122) + O2 (MNXM735438) + NADPH (MNXM738702) = 5,6beta-epoxy-5alpha-cholestan-3beta-ol (MNXM37920) + NADP(+) (MNXM5) + H2O (WATER)
Mass and charge balanced.
Compounds:
- H(+) (MNXM1; mnx:PROTON), H, charge 1, SMILES [H+]
- cholesterol (MNXM726122; chebi:16113), C27H46O, charge 0, SMILES CC(C)CCC[C@@H](C)[C@H]1CC[C@H]2[C@@H]3CC=C4C[C@@H](O)CC[C@]4(C)[C@H]3CC[C@]12C
- O2 (MNXM735438; chebi:15379), O2, charge 0, SMILES O=O
- NADPH (MNXM738702; chebi:57783), C21H26N7O17P3, charge -4, SMILES NC(=O)C1=CN([C@@H]2O[C@H](COP(=O)([O-])OP(=O)([O-])OC[C@H]3O[C@@H](N4C=NC5=C4N=CN=C5N)[C@H](OP(=O)([O-])[O-])[C@@H]3O)[C@@H](O)[C@H]2O)C=CC1
- 5,6beta-epoxy-5alpha-cholestan-3beta-ol (MNXM37920; chebi:28344), C27H46O2, charge 0, SMILES CC(C)CCC[C@@H](C)[C@H]1CC[C@H]2[C@@H]3C[C@H]4O[C@@]45C[C@@H](O)CC[C@]5(C)[C@H]3CC[C@]12C
- NADP(+) (MNXM5; chebi:58349), C21H25N7O17P3, charge -3, SMILES NC(=O)C1=CC=C[N+]([C@@H]2O[C@H](COP(=O)([O-])OP(=O)([O-])OC[C@H]3O[C@@H](N4C=NC5=C4N=CN=C5N)[C@H](OP(=O)([O-])[O-])[C@@H]3O)[C@@H](O)[C@H]2O)=C1
- H2O (WATER; mnx:WATER), H2O, charge 0, SMILES [H]O[H]
EC numbers: 1.14.13.-

The same reaction in each source database:
- ModelSEED rxn01059: NADPH + O2 + H+ + Cholesterol = H2O + NADP + Cholesterol-5alpha,6beta-epoxide
